Organism: Burkholderia
Source: RegPrecise 3
Regulator type: Transcription factor
Regulation mode: repressor
Genomes: Burkholderia cepacia AMMD (5 genes); Burkholderia sp. 383 (4 genes)
Most common sites: ATTGGCGATTTTTCGTCAAC, GTTGACGAAATTTCGCCATC

Regulated gene orthologs, most conserved first:
- SSF51658 (Xylose isomerase-like, TIM barrel domain): 2 of 2 genomes (Bamb_2737, Bcep18194_A6012)
- COG4130 (Putative inosose isomerase): 2 of 2 genomes (Bamb_2738, Bcep18194_A6013)
- iolG (Predicted myo-inositol 2-dehydrogenase): 2 of 2 genomes (Bamb_2740, Bcep18194_A6014)
- Bamb_2736 (Predicted sugar utilization transcriptional regulator, LacI family): 2 of 2 genomes (Bamb_2736, Bcep18194_A6011)
- Bamb_2739 (Hypothetical protein): 1 of 2 genomes (Bamb_2739)

Regulog: Bamb_2736 - Burkholderia
Biological process: Sugar utilization
Regulator family: LacI
